Hexahydrobenzoic acid (cpd06714) in ModelSEED biochemistry

formula C7H11O2, charge -1, mass 127.0; SMILES O=C([O-])C1CCCCC1; InChIKey NZNMSOFKMUBTKW-UHFFFAOYSA-M

Synonyms: Cyclohexane-1-carboxylate; Cyclohexanecarboxylic acid; cyclohexane-1-carboxylate

KEGG C09822; MetaCyc CPD-575

Formed in:
- H2O + Cyclohexane-1-carboxyl-CoA => CoA + H+ + Hexahydrobenzoic acid (rxn40785)
Consumed in:
- ATP + CoA + Hexahydrobenzoic acid <=> PPi + AMP + Cyclohexane-1-carboxyl-CoA (rxn03896, EC 6.2.1.-)
- H2O + ATP + CoA + Hexahydrobenzoic acid <=> 2 Phosphate + AMP + H+ + Cyclohexane-1-carboxyl-CoA (rxn20702)